One subsystem of Ankrah2021 - Genome scale metabolic model of Drosophila gut microbe Lactobacillus brevis (BioModels MODEL2002040005), a genome-scale metabolic model of Levilactobacillus brevis: 3 reactions and 2 genes.

- (S)-2-Acetolactate + H+ -> R Acetoin + CO2 in the cytoplasm. Acetolactate decarboxylase (EC 4.1.1.5), encoded by LbDm2_2343.
- (R,R)-2,3-Butanediol + NAD+ <-> R Acetoin + H+ + NADH in the cytoplasm. BTDD-RR (EC 1.1.1.4), encoded by non-geneassociatedreaction.
- R Acetoin <-> S Acetoin in the cytoplasm. ACR (EC 5.1.2.4), no gene assigned.

Subsystem: Butanoate metabolism